Arsenic Trioxide (part 19 of 26)
Homo sapiens, Comparative Toxicogenomics Database, MeSH D000077237

- Arsenic Trioxide promotes the reaction [Tretinoin results in decreased cell population proliferation], in Bone Marrow, Myeloid Cells, Cell Line, Tumor (PMID 16107885)
- Arsenic Trioxide promotes the reaction [[TVB-3664 co-treated with dabrafenib] results in decreased cell population proliferation], in Melanocytes, Cell Line, Tumor (PMID 37072838)
- Arsenic Trioxide promotes the reaction [[TVB-3664 co-treated with trametinib] results in decreased cell population proliferation], in Melanocytes, Cell Line, Tumor (PMID 37072838)
- Arsenic Trioxide promotes the reaction [Valproic Acid results in decreased cell population proliferation], in Blood, Cell Line, Tumor (PMID 25130820)
- Arsenic Trioxide promotes the reaction [Vitamin K 2 results in decreased cell population proliferation], in HL-60 Cells (PMID 24273890)
- Arsenic Trioxide results in decreased cell population proliferation, in Tumor Cells, Cultured (PMID 10070961)
- Arsenic Trioxide results in decreased cell population proliferation, in Bone Marrow, Plasma Cells (PMID 10070961)
- Arsenic Trioxide results in decreased cell population proliferation, in Blood, Plasma Cells (PMID 10070961)
- Arsenic Trioxide results in decreased cell population proliferation, in Hepatocytes, Cell Line, Tumor (PMID 11135700, 24884809)
- Arsenic Trioxide results in decreased cell population proliferation, in Stomach, Cell Line, Tumor (PMID 11146441, 18161919, 20403207)
- Arsenic Trioxide results in decreased cell population proliferation, in Bone Marrow, Myeloid Cells, Cell Line, Tumor (PMID 10340400, 12239215, 19763917)
- Arsenic Trioxide results in decreased cell population proliferation, in Breast, Cell Line, Tumor (PMID 12239215, 15493360)
- Arsenic Trioxide results in decreased cell population proliferation, in Prostate, Cell Line, Tumor (PMID 12239215, 23926672, 35487055)
- Arsenic Trioxide results in decreased cell population proliferation, in Granulocyte-Macrophage Progenitor Cells (PMID 12239215)
- Arsenic Trioxide results in decreased cell population proliferation, in T-Lymphocytes, Cell Line, Tumor (PMID 12647012, 16882451)
- Arsenic Trioxide results in decreased cell population proliferation, in HL-60 Cells (PMID 11776647, 12429934, 12684647)
- Arsenic Trioxide results in decreased cell population proliferation, in Bone Marrow, Cell Line, Tumor (PMID 10850458, 12684647, 12931215)
- Arsenic Trioxide results in decreased cell population proliferation, in HeLa Cells (PMID 14729614, 18726487)
- Arsenic Trioxide results in decreased cell population proliferation, in Blood, Cell Line, Tumor (PMID 11779429, 12962562, 14619570)
- Arsenic Trioxide results in decreased cell population proliferation, in Larynx, Cell Line, Tumor (PMID 17869043)
- Arsenic Trioxide results in decreased cell population proliferation, in Retina, Cell Line, Tumor (PMID 18599993)
- Arsenic Trioxide results in decreased cell population proliferation, in K562 Cells (PMID 11721366, 11798775, 12135670)
- Arsenic Trioxide results in decreased cell population proliferation, in Uvea, Cell Line, Tumor (PMID 21061466)
- Arsenic Trioxide results in decreased cell population proliferation, in T-Lymphocytes, Cell Line, Transformed (PMID 9864171)
- Arsenic Trioxide results in decreased cell population proliferation, in Pancreas, Cell Line, Tumor (PMID 15493360, 36400307)
- Arsenic Trioxide results in decreased cell population proliferation, in HT29 Cells (PMID 15493360, 25945059)
- Arsenic Trioxide results in decreased cell population proliferation, in B-Lymphocytes, Cell Line, Tumor (PMID 10841286, 18718063, 28978663)
- Arsenic Trioxide results in decreased cell population proliferation, in U937 Cells (PMID 12429934, 25758096, 29699374)
- Arsenic Trioxide results in decreased cell population proliferation, in Gallbladder (PMID 17617380)
- Arsenic Trioxide results in decreased cell population proliferation (PMID 15534931)
- Arsenic Trioxide results in decreased cell population proliferation, in Lung, Cell Line, Tumor (PMID 15844663, 16237756, 24312908)
- Arsenic Trioxide results in decreased cell population proliferation, in Mammary Glands, Human, Cell Line, Tumor (PMID 16237756)
- Arsenic Trioxide results in decreased cell population proliferation, in Hep G2 Cells (PMID 16237756, 24884809, 25972196)
- Arsenic Trioxide results in decreased cell population proliferation, in Myeloid Cells, Tumor Cells, Cultured (PMID 15621810)
- Arsenic Trioxide results in decreased cell population proliferation, in Cell Line, Tumor (PMID 21969006, 25076250)
- Arsenic Trioxide results in decreased cell population proliferation, in Neurons, Cell Line, Tumor (PMID 16569477, 38797699)
- Arsenic Trioxide results in decreased cell population proliferation, in Erythrocytes, Cell Line, Tumor (PMID 16360329)
- Arsenic Trioxide results in decreased cell population proliferation, in Fetal Blood, Erythroid Precursor Cells, Cells, Cultured (PMID 16360329)
- Arsenic Trioxide results in decreased cell population proliferation, in Fetal Blood, Megakaryocyte Progenitor Cells, Cells, Cultured (PMID 16360329)
- Arsenic Trioxide results in decreased cell population proliferation, in Brain, Bone Marrow, Neurons, Cell Line, Tumor (PMID 16166054)
- Arsenic Trioxide results in decreased cell population proliferation, in Bone Marrow, Leukocytes, Mononuclear, Cells, Cultured (PMID 15815728)
- Arsenic Trioxide results in decreased cell population proliferation, in Liver, Cell Line, Tumor (PMID 15774171)
- Arsenic Trioxide results in decreased cell population proliferation, in Jurkat Cells (PMID 12962562)
- Arsenic Trioxide results in decreased cell population proliferation, in Megakaryocyte Progenitor Cells, Cell Line (PMID 12933582)
- Arsenic Trioxide results in decreased cell population proliferation, in Blood, Leukocytes, Mononuclear, Cell Line, Tumor (PMID 12933582)
- Arsenic Trioxide results in decreased cell population proliferation, in Megakaryocyte Progenitor Cells, Cell Line, Tumor (PMID 10340400, 12135670)
- Arsenic Trioxide results in decreased cell population proliferation, in Plasma Cells, Cell Line, Tumor (PMID 10850458)
- Arsenic Trioxide results in decreased cell population proliferation, in Umbilicus, Mesoderm, Stem Cells (PMID 25258189)
- Arsenic Trioxide results in decreased cell population proliferation, in Bone Marrow, Mesoderm, Stem Cells (PMID 25258189)
- Arsenic Trioxide results in decreased cell population proliferation, in Keratinocytes, Cell Line (PMID 24801890)
- Arsenic Trioxide results in decreased cell population proliferation, in HCT116 Cells (PMID 25945059, 35030298)
- Arsenic Trioxide results in decreased cell population proliferation, in Bone and Bones, Cell Line, Tumor (PMID 25449439, 38160894)
- Arsenic Trioxide results in decreased cell population proliferation, in Fibroblasts, Cell Line, Tumor (PMID 25449439)
- Arsenic Trioxide results in decreased cell population proliferation, in Brain, Cell Line, Tumor (PMID 27039805, 29164574, 29274334)
- Arsenic Trioxide results in decreased cell population proliferation, in A549 Cells (PMID 29274627)
- Arsenic Trioxide results in decreased cell population proliferation, in Macrophages, Cell Line, Tumor (PMID 29699374)
- Arsenic Trioxide results in decreased cell population proliferation, in THP-1 Cells (PMID 29805662)
- Arsenic Trioxide results in decreased cell population proliferation, in PC-3 Cells (PMID 35487055)
- Arsenic Trioxide results in decreased cell population proliferation, in Blood, THP-1 Cells (PMID 35590355)
- Arsenic Trioxide results in increased cell population proliferation, in Urothelium, Cell Line, Transformed (PMID 29396848)
- Arsenic Trioxide results in increased cell population proliferation, in Colon, Cell Line (PMID 30748021)
- [Arsenic Trioxide results in increased DNA replication] which results in increased cell population proliferation, in Hepatocytes, Cell Line (PMID 35714947)
- [Arsenic Trioxide results in increased susceptibility to Ascorbic Acid] which results in decreased cell population proliferation, in Bone and Bones, Cell Line, Tumor (PMID 38160894)
- Ascorbic Acid promotes the reaction [Arsenic Trioxide results in decreased cell population proliferation], in Bone and Bones, Cell Line, Tumor (PMID 38160894)
- [Ascorbic Acid results in increased susceptibility to Arsenic Trioxide] which results in decreased cell population proliferation, in Bone and Bones, Cell Line, Tumor (PMID 38160894)
- Azacitidine promotes the reaction [Arsenic Trioxide results in decreased cell population proliferation], in Blood, Cell Line, Tumor (PMID 25953102)
- Azacitidine promotes the reaction [Arsenic Trioxide results in decreased cell population proliferation], in HL-60 Cells (PMID 25953102)
- Azacitidine promotes the reaction [Arsenic Trioxide results in decreased cell population proliferation], in K562 Cells (PMID 25953102)
- BAY-876 inhibits the reaction [[Arsenic Trioxide results in increased DNA replication] which results in increased cell population proliferation], in Hepatocytes, Cell Line (PMID 35714947)
- benzyloxycarbonylleucyl-leucyl-leucine aldehyde promotes the reaction [Arsenic Trioxide results in decreased cell population proliferation], in Fibroblasts, Cell Line, Tumor (PMID 25449439)
- [Bortezomib co-treated with Arsenic Trioxide] results in decreased cell population proliferation, in Blood, Cell Line, Tumor (PMID 24377552)
- Bortezomib promotes the reaction [Arsenic Trioxide results in decreased cell population proliferation], in B-Lymphocytes, Cell Line, Tumor (PMID 18718063)
- Bortezomib promotes the reaction [Arsenic Trioxide results in decreased cell population proliferation], in HL-60 Cells (PMID 20471514)
- Buthionine Sulfoximine promotes the reaction [Arsenic Trioxide analog results in decreased cell population proliferation], in Bone Marrow, Fibroblasts, Cell Line, Tumor (PMID 19468689)
- CSF3 protein promotes the reaction [Arsenic Trioxide results in decreased cell population proliferation], in Blood, THP-1 Cells (PMID 35590355)
- [Curcumin co-treated with Arsenic Trioxide] results in decreased cell population proliferation, in Prostate, Cell Line, Tumor (PMID 35487055)
- [Curcumin co-treated with Arsenic Trioxide] results in decreased cell population proliferation, in PC-3 Cells (PMID 35487055)
- DAPK2 protein affects the reaction [Arsenic Trioxide results in decreased cell population proliferation], in B-Lymphocytes, Cell Line, Tumor (PMID 28978663)
- Dithiothreitol inhibits the reaction [Arsenic Trioxide analog results in decreased cell population proliferation], in Bone Marrow, Fibroblasts, Cell Line, Tumor (PMID 19468689)
- [EGFR protein mutant form affects the susceptibility to Arsenic Trioxide] which affects cell population proliferation, in Ovary, Cell Line (PMID 30237564)
- EGR1 protein affects the reaction [[Zidovudine co-treated with Arsenic Trioxide] results in decreased cell population proliferation], in Hep G2 Cells (PMID 29910624)
- Emodin promotes the reaction [Arsenic Trioxide results in decreased cell population proliferation], in HeLa Cells (PMID 14729614)
- Erlotinib Hydrochloride promotes the reaction [Arsenic Trioxide results in decreased cell population proliferation], in Brain, Cell Line, Tumor (PMID 29274334)
- ERN1 protein affects the reaction [Arsenic Trioxide results in decreased cell population proliferation], in Bone and Bones, Cell Line, Tumor (PMID 25449439)
- ferrostatin-1 inhibits the reaction [Arsenic Trioxide promotes the reaction [[TVB-3664 co-treated with trametinib] results in decreased cell population proliferation]], in Melanocytes, Cell Line, Tumor (PMID 37072838)
- ID2 protein affects the reaction [Arsenic Trioxide results in decreased cell population proliferation], in Cell Line, Tumor (PMID 25076250)
- IFNA promotes the reaction [Arsenic Trioxide results in decreased cell population proliferation], in T-Lymphocytes, Cell Line, Transformed (PMID 9864171)
- Imatinib Mesylate promotes the reaction [Arsenic Trioxide results in decreased cell population proliferation], in Bone Marrow, Leukocytes, Mononuclear, Cells, Cultured (PMID 15815728)
- Imatinib Mesylate promotes the reaction [Arsenic Trioxide results in decreased cell population proliferation], in K562 Cells (PMID 12135670)
- Indomethacin inhibits the reaction [Arsenic Trioxide results in decreased cell population proliferation], in Lung, Cell Line, Tumor (PMID 24312908)
- Lipopolysaccharides inhibits the reaction [4-amino-1,8-naphthalimide promotes the reaction [Arsenic Trioxide results in decreased cell population proliferation]], in Hep G2 Cells (PMID 25972196)
- Lipopolysaccharides inhibits the reaction [Arsenic Trioxide results in decreased cell population proliferation], in Hep G2 Cells (PMID 25972196)
- MAPK11 protein modified form promotes the reaction [Arsenic Trioxide results in decreased cell population proliferation], in Breast, Cell Line, Tumor (PMID 12239215)
- Mercuric Chloride inhibits the reaction [Arsenic Trioxide results in decreased cell population proliferation], in K562 Cells (PMID 25953102)
- Mercuric Chloride inhibits the reaction [Azacitidine promotes the reaction [Arsenic Trioxide results in decreased cell population proliferation]], in K562 Cells (PMID 25953102)
- Novobiocin promotes the reaction [Arsenic Trioxide results in decreased cell population proliferation], in A549 Cells (PMID 29274627)
- nutlin 3 inhibits the reaction [Arsenic Trioxide results in decreased cell population proliferation], in Hepatocytes, Cell Line, Tumor (PMID 24884809)
- nutlin 3 promotes the reaction [Arsenic Trioxide results in decreased cell population proliferation], in Hep G2 Cells (PMID 24884809)
- NVP-BKM120 promotes the reaction [Arsenic Trioxide results in decreased cell population proliferation], in Bone Marrow, Cell Line, Tumor (PMID 30316766)
- pifithrin promotes the reaction [Arsenic Trioxide results in decreased cell population proliferation], in HCT116 Cells (PMID 35030298)
- [PML mutant form results in increased susceptibility to Arsenic Trioxide] which results in decreased cell population proliferation, in Liver, Cell Line, Tumor (PMID 26118777)
- prolinedithiocarbamate promotes the reaction [Arsenic Trioxide results in decreased cell population proliferation], in Hep G2 Cells (PMID 25972196)
- prolinedithiocarbamate promotes the reaction [Arsenic Trioxide results in decreased cell population proliferation], in A549 Cells (PMID 29274627)
- Resveratrol promotes the reaction [Arsenic Trioxide results in decreased cell population proliferation], in Lung, Cell Line, Tumor (PMID 26772155)
- [ROS1 protein affects the susceptibility to Arsenic Trioxide] which affects cell population proliferation, in Blood, Cell Line, Tumor (PMID 29805662)
- [ROS1 protein affects the susceptibility to Arsenic Trioxide] which affects cell population proliferation, in THP-1 Cells (PMID 29805662)
- [ROS1 protein affects the susceptibility to Arsenic Trioxide] which affects cell population proliferation, in HL-60 Cells (PMID 29805662)
- [ruxolitinib co-treated with Arsenic Trioxide] results in decreased cell population proliferation, in U937 Cells (PMID 30012499)
- [ruxolitinib co-treated with Arsenic Trioxide] results in decreased cell population proliferation, in Bone Marrow, Cell Line, Tumor (PMID 30012499)
- SB 203580 promotes the reaction [Arsenic Trioxide results in decreased cell population proliferation], in Bone Marrow, Myeloid Cells, Cell Line, Tumor (PMID 12239215)
- SB 203580 promotes the reaction [Arsenic Trioxide results in decreased cell population proliferation], in Prostate, Cell Line, Tumor (PMID 12239215)
- SB 203580 promotes the reaction [Arsenic Trioxide results in decreased cell population proliferation], in Granulocyte-Macrophage Progenitor Cells (PMID 12239215)
- [Sirolimus co-treated with Arsenic Trioxide] results in decreased cell population proliferation, in HL-60 Cells (PMID 25758096)
- Sirolimus promotes the reaction [Arsenic Trioxide results in decreased cell population proliferation], in U937 Cells (PMID 25758096)
- [temsirolimus co-treated with Arsenic Trioxide] results in decreased cell population proliferation, in Breast, Cell Line, Tumor (PMID 24392034)
- [temsirolimus co-treated with Arsenic Trioxide] results in decreased cell population proliferation, in MCF-7 Cells (PMID 24392034)
- Tetradecanoylphorbol Acetate inhibits the reaction [Emodin promotes the reaction [Arsenic Trioxide results in decreased cell population proliferation]], in HeLa Cells (PMID 14729614)
- TNF protein inhibits the reaction [Arsenic Trioxide results in decreased cell population proliferation], in A549 Cells (PMID 29274627)
- [Tretinoin co-treated with Arsenic Trioxide] results in decreased cell population proliferation, in Cell Line, Tumor (PMID 21924320)
- Tretinoin promotes the reaction [Arsenic Trioxide results in decreased cell population proliferation], in Mammary Glands, Human, Cell Line, Tumor (PMID 16237756)
- Tretinoin promotes the reaction [Arsenic Trioxide results in decreased cell population proliferation], in Lung, Cell Line, Tumor (PMID 16237756)
- Tretinoin promotes the reaction [Arsenic Trioxide results in decreased cell population proliferation], in Hep G2 Cells (PMID 16237756)
- [TVB-3664 co-treated with trametinib co-treated with Arsenic Trioxide] results in decreased cell population proliferation, in Melanocytes, Cell Line, Tumor (PMID 37072838)
- Valproic Acid promotes the reaction [Arsenic Trioxide results in decreased cell population proliferation], in Blood, Cell Line, Tumor (PMID 25130820)
- Vitamin K 2 promotes the reaction [Arsenic Trioxide results in decreased cell population proliferation], in HL-60 Cells (PMID 24273890)
- [Zidovudine co-treated with Arsenic Trioxide] results in decreased cell population proliferation, in Hep G2 Cells (PMID 29910624)
- 2-aminoethoxydiphenyl borate inhibits the reaction [Arsenic Trioxide affects cellular calcium ion homeostasis], in Neurons, Cell Line, Tumor (PMID 17376498)
- 2-aminoethoxydiphenyl borate inhibits the reaction [Arsenic Trioxide affects cellular calcium ion homeostasis], in HEK293 Cells (PMID 17376498)
- 9-phenanthrol inhibits the reaction [Arsenic Trioxide affects cellular calcium ion homeostasis], in Human Umbilical Vein Endothelial Cells, Cytosol (PMID 31054354)
- Arsenic Trioxide affects cellular calcium ion homeostasis, in HEK293 Cells (PMID 17376498)
- Arsenic Trioxide affects cellular calcium ion homeostasis, in Neurons, Cell Line, Tumor (PMID 17376498)
- Arsenic Trioxide affects cellular calcium ion homeostasis, in Human Umbilical Vein Endothelial Cells, Cytosol (PMID 31054354)
- Dantrolene inhibits the reaction [Arsenic Trioxide affects cellular calcium ion homeostasis], in Neurons, Cell Line, Tumor (PMID 17376498)
- Dantrolene inhibits the reaction [Arsenic Trioxide affects cellular calcium ion homeostasis], in HEK293 Cells (PMID 17376498)
- TRPM4 protein affects the reaction [Arsenic Trioxide affects cellular calcium ion homeostasis], in Human Umbilical Vein Endothelial Cells, Cytosol (PMID 31054354)
- [Curcumin affects cellular chemical homeostasis] which results in increased abundance of Arsenic Trioxide, in B-Lymphocytes, Cell Line, Tumor, Intracellular Space (PMID 34675983)
- 3-(4-methylphenylsulfonyl)-2-propenenitrile inhibits the reaction [Arsenic Trioxide results in decreased cellular metabolic process], in Lung, Epithelial Cells, Cell Line, Transformed (PMID 34303041)
- 3-(4-methylphenylsulfonyl)-2-propenenitrile promotes the reaction [Arsenic Trioxide results in decreased cellular metabolic process], in Brain, Cell Line, Tumor (PMID 35291620)
- 3-(4-methylphenylsulfonyl)-2-propenenitrile promotes the reaction [Arsenic Trioxide results in decreased cellular metabolic process], in Pancreas, Cell Line, Tumor (PMID 35291620)
- 4-(4-fluorophenyl)-2-(4-hydroxyphenyl)-5-(4-pyridyl)imidazole inhibits the reaction [Arsenic Trioxide results in decreased cellular metabolic process], in Blood, Cell Line, Tumor (PMID 32305283)
- 4-(4-fluorophenyl)-2-(4-hydroxyphenyl)-5-(4-pyridyl)imidazole promotes the reaction [AKT1 protein inhibits the reaction [Arsenic Trioxide results in decreased cellular metabolic process]], in K562 Cells (PMID 32305283)
- 4-(4-fluorophenyl)-2-(4-hydroxyphenyl)-5-(4-pyridyl)imidazole promotes the reaction [AKT1 protein inhibits the reaction [Arsenic Trioxide results in decreased cellular metabolic process]], in Blood, Cell Line, Tumor (PMID 32305283)
- 9-phenanthrol inhibits the reaction [Arsenic Trioxide results in decreased cellular metabolic process], in Human Umbilical Vein Endothelial Cells (PMID 31054354)
- Acetylcysteine inhibits the reaction [Arsenic Trioxide results in decreased cellular metabolic process], in K562 Cells (PMID 32305283)
- Acetylcysteine inhibits the reaction [Arsenic Trioxide results in decreased cellular metabolic process], in Lung, Epithelial Cells, Cell Line, Transformed (PMID 34303041)
- Acetylcysteine inhibits the reaction [Arsenic Trioxide results in decreased cellular metabolic process], in Hepatocytes, Cell Line, Tumor (PMID 36801614)
- AKT1 protein inhibits the reaction [Arsenic Trioxide results in decreased cellular metabolic process], in K562 Cells (PMID 32305283)
- AKT1 protein inhibits the reaction [Arsenic Trioxide results in decreased cellular metabolic process], in Blood, Cell Line, Tumor (PMID 32305283)
- AKT1 protein promotes the reaction [4-(4-fluorophenyl)-2-(4-hydroxyphenyl)-5-(4-pyridyl)imidazole inhibits the reaction [Arsenic Trioxide results in decreased cellular metabolic process]], in Blood, Cell Line, Tumor (PMID 32305283)
- Arsenic Trioxide affects cellular metabolic process, in Breast, Cell Line, Tumor (PMID 32645343)
- [Arsenic Trioxide affects cellular metabolic process] which results in decreased mitotic S phase, in Breast, Cell Line, Tumor (PMID 32645343)
- [Arsenic Trioxide affects cellular metabolic process] which results in increased G2/M transition of mitotic cell cycle, in Breast, Cell Line, Tumor (PMID 32645343)
- [Arsenic Trioxide affects cellular metabolic process] which results in increased mitotic G1 phase, in Breast, Cell Line, Tumor (PMID 32645343)
- Arsenic Trioxide affects the reaction [Camptothecin results in decreased cellular metabolic process], in Blood Cells, Cell Line, Tumor (PMID 37530740)
- Arsenic Trioxide affects the reaction [Etoposide results in decreased cellular metabolic process], in Blood Cells, Cell Line, Tumor (PMID 37530740)
- Arsenic Trioxide affects the reaction [olaparib results in decreased cellular metabolic process], in Blood Cells, Cell Line, Tumor (PMID 37530740)
- [Arsenic Trioxide co-treated with Homoharringtonine] results in decreased cellular metabolic process, in THP-1 Cells (PMID 31307525)
- [Arsenic Trioxide co-treated with Homoharringtonine] results in decreased cellular metabolic process, in Erythrocytes, Cell Line, Tumor (PMID 31307525)
- [Arsenic Trioxide co-treated with Homoharringtonine] results in decreased cellular metabolic process, in Spleen, Macrophages, Cell Line, Tumor (PMID 31307525)
- [Arsenic Trioxide co-treated with NVP-BKM120] results in decreased cellular metabolic process, in Breast, Cell Line, Tumor (PMID 31539632)
- Arsenic Trioxide promotes the reaction [4-(2,6-dichlorobenzoylamino)-1H-pyrazole-3-carboxylic acid piperidin-4-ylamide results in decreased cellular metabolic process], in Bone Marrow Cells, Cell Line, Tumor (PMID 32802093)
- Arsenic Trioxide promotes the reaction [Ascorbic Acid results in decreased cellular metabolic process], in Bone and Bones, Cell Line, Tumor (PMID 38160894)
- Arsenic Trioxide promotes the reaction [[BIBR 1532 affects cellular metabolic process] which results in decreased G2/M transition of mitotic cell cycle], in Breast, Cell Line, Tumor (PMID 32645343)
- Arsenic Trioxide promotes the reaction [[BIBR 1532 affects cellular metabolic process] which results in decreased mitotic S phase], in Breast, Cell Line, Tumor (PMID 32645343)
- Arsenic Trioxide promotes the reaction [[BIBR 1532 affects cellular metabolic process] which results in increased mitotic G1 phase], in Breast, Cell Line, Tumor (PMID 32645343)
- Arsenic Trioxide promotes the reaction [BIBR 1532 results in decreased cellular metabolic process], in MCF-7 Cells (PMID 32645343)
- Arsenic Trioxide promotes the reaction [BIBR 1532 results in decreased cellular metabolic process], in Breast, Cell Line, Tumor (PMID 32645343)
- Arsenic Trioxide promotes the reaction [Calcitriol results in decreased cellular metabolic process], in K562 Cells (PMID 34025784)
- Arsenic Trioxide promotes the reaction [Curcumin results in decreased cellular metabolic process], in Bone Marrow, Macrophages, Cell Line, Tumor (PMID 36352148)
- Arsenic Trioxide promotes the reaction [Disulfiram results in decreased cellular metabolic process], in MCF-7 Cells (PMID 34182011)
- Arsenic Trioxide promotes the reaction [Disulfiram results in decreased cellular metabolic process], in Breast, Cell Line, Tumor (PMID 34182011)
- Arsenic Trioxide promotes the reaction [Erlotinib Hydrochloride results in decreased cellular metabolic process], in Pancreas, Cell Line, Tumor (PMID 30983542)
- Arsenic Trioxide promotes the reaction [Homoharringtonine results in decreased cellular metabolic process], in Myoblasts, Cell Line, Tumor (PMID 31307525)
- Arsenic Trioxide promotes the reaction [Homoharringtonine results in decreased cellular metabolic process], in Macrophages, Cell Line, Tumor (PMID 31307525)
- Arsenic Trioxide promotes the reaction [Homoharringtonine results in decreased cellular metabolic process], in Bone Marrow Cells, Tumor Cells, Cultured (PMID 31307525)
- Arsenic Trioxide promotes the reaction [sepantronium results in decreased cellular metabolic process], in K562 Cells (PMID 32305283)
- Arsenic Trioxide promotes the reaction [sepantronium results in decreased cellular metabolic process], in Blood, Cell Line, Tumor (PMID 32305283)
- Arsenic Trioxide promotes the reaction [U 0126 results in decreased cellular metabolic process], in Bone Marrow, Cell Line, Tumor (PMID 34058077)
- Arsenic Trioxide results in decreased cellular metabolic process, in B-Lymphocytes, Cell Line, Tumor (PMID 29159499, 34675983)
- Arsenic Trioxide results in decreased cellular metabolic process, in Human Umbilical Vein Endothelial Cells (PMID 31054354, 31421153)
- Arsenic Trioxide results in decreased cellular metabolic process, in K562 Cells (PMID 32305283, 34025784)
- Arsenic Trioxide results in decreased cellular metabolic process, in Blood, Cell Line, Tumor (PMID 32305283, 39152142)
- Arsenic Trioxide results in decreased cellular metabolic process, in Bronchi, Epithelial Cells, Cell Line (PMID 32683294)
- Arsenic Trioxide results in decreased cellular metabolic process, in Tongue, Cell Line, Tumor (PMID 31079498)
- Arsenic Trioxide results in decreased cellular metabolic process, in MCF-7 Cells (PMID 31539632, 32645343, 34037972)
- Arsenic Trioxide results in decreased cellular metabolic process, in Breast, Cell Line, Tumor (PMID 31539632, 32645343, 35030298)
- Arsenic Trioxide results in decreased cellular metabolic process, in Myoblasts, Cell Line, Tumor (PMID 31307525)
- Arsenic Trioxide results in decreased cellular metabolic process, in Macrophages, Cell Line, Tumor (PMID 31307525)
- Arsenic Trioxide results in decreased cellular metabolic process, in THP-1 Cells (PMID 31307525)
- Arsenic Trioxide results in decreased cellular metabolic process, in Erythrocytes, Cell Line, Tumor (PMID 31307525)
- Arsenic Trioxide results in decreased cellular metabolic process, in Bone Marrow Cells, Tumor Cells, Cultured (PMID 31307525)
- Arsenic Trioxide results in decreased cellular metabolic process, in Spleen, Macrophages, Cell Line, Tumor (PMID 31307525)
- Arsenic Trioxide results in decreased cellular metabolic process, in Pancreas, Cell Line, Tumor (PMID 30983542, 34037972, 35291620)
- Arsenic Trioxide results in decreased cellular metabolic process, in Lung, Epithelial Cells, Cell Line, Transformed (PMID 34303041, 34560123)
- Arsenic Trioxide results in decreased cellular metabolic process, in Medulla Oblongata, Cell Line, Tumor (PMID 32321992)
- Arsenic Trioxide results in decreased cellular metabolic process, in Neurons, Cell Line, Tumor (PMID 34953944, 35467087, 38797699)
- Arsenic Trioxide results in decreased cellular metabolic process, in HeLa Cells (PMID 22496356)
- Arsenic Trioxide results in decreased cellular metabolic process, in Colon, Cell Line, Tumor (PMID 34037972, 35030298)
- Arsenic Trioxide results in decreased cellular metabolic process, in HT29 Cells (PMID 35030298)
- Arsenic Trioxide results in decreased cellular metabolic process, in Lung, Cell Line, Tumor (PMID 35030298)
- Arsenic Trioxide results in decreased cellular metabolic process, in Bone Marrow, Macrophages, Cell Line, Tumor (PMID 34413873, 36352148)
- Arsenic Trioxide results in decreased cellular metabolic process, in Brain, Cell Line, Tumor (PMID 35291620, 38130211)
- Arsenic Trioxide results in decreased cellular metabolic process, in Ovary, Cell Line, Tumor (PMID 35291620)
- Arsenic Trioxide results in decreased cellular metabolic process, in Hepatocytes, Cell Line, Tumor (PMID 36801614)
- Arsenic Trioxide results in decreased cellular metabolic process, in Bone Marrow, Cell Line, Tumor (PMID 34058077)
- Arsenic Trioxide results in decreased cellular metabolic process, in Bone and Bones, Cell Line, Tumor (PMID 38160894)
- Arsenic Trioxide results in decreased cellular metabolic process, in Stomach, Cell Line, Tumor (PMID 39903385)
